MNXR202838: reaction in the MetaNetX namespace

Reaction: a fatty acid + a lysoGb3 = a globoside Gb3Cer + H2O
Not balanced or not checked.
Compounds:
- a fatty acid (MNXM1371144; chebi:28868), CO2*, charge -1, SMILES [*]C(=O)[O-]
- a lysoGb3 (MNXM1561316; chebi:228803), C21H39NO17*, charge 1, SMILES [*][C@@H](O)[C@@H]([NH3+])CO[C@@H]1O[C@H](CO)[C@@H](O[C@@H]2O[C@H](CO)[C@H](O[C@H]3O[C@H](CO)[C@H](O)[C@H](O)[C@H]3O)[C@H](O)[C@H]2O)[C@H](O)[C@H]1O
- a globoside Gb3Cer (MNXM1371198; chebi:88154), C22H37NO18*2, charge 0, SMILES [*]C(=O)N[C@@H](CO[C@@H]1O[C@H](CO)[C@@H](O[C@@H]2O[C@H](CO)[C@H](O[C@H]3O[C@H](CO)[C@H](O)[C@H](O)[C@H]3O)[C@H](O)[C@H]2O)[C@H](O)[C@H]1O)[C@@H]([*])O
- H2O (WATER; mnx:WATER), H2O, charge 0, SMILES [H]O[H]

The same reaction in each source database:
- Rhea 78451: a globoside Gb3Cer + H2O = a lysoGb3 + a fatty acid
